# Octreotide acetate (USP)
KEGG drug D06495
Also called: Sandostatin (TN)

## Properties
Formula: C49H66N10O10S2. (C2H4O2)x

## Efficacy
Antisecretory (hormone), Somatostatin receptor agonist

## Diseases
Acromegaly
Carcinoid tumors

## Targets
SSTR2

## Pathways of the targets
cAMP signaling pathway (hsa04024)
Neuroactive ligand-receptor interaction (hsa04080)
Growth hormone synthesis, secretion and action (hsa04935)
Gastric acid secretion (hsa04971)

## Interactions
DDI search

## Class
Hormonal agent
DG01588  Somatostatin receptor agonist

## Products
OCTREOTIDE (Fresenius Kabi USA) ,

## Classification
Anatomical Therapeutic Chemical (ATC) classification > H SYSTEMIC HORMONAL PREPARATIONS, EXCL. SEX HORMONES AND INSULINS > H01 PITUITARY AND HYPOTHALAMIC HORMONES AND ANALOGUES > H01C HYPOTHALAMIC HORMONES > H01CB Somatostatin and analogues > H01CB02 Octreotide
USP drug classification > Antineoplastics > Antineoplastics, Other > Antineoplastics, Miscellaneous > Octreotide
USP drug classification > Hormonal Agents, Suppressant (Pituitary) > Octreotide
Drug groups > Hormonal agent > DG01588  Somatostatin receptor agonist > DG00501  Octreotide
Target-based classification of drugs > G Protein-coupled receptors > Rhodopsin family > Somatostatin > SSTR2
New drug approvals in Europe [br08329.html] > European public assessment reports (EPAR) authorised medicine
New drug approvals in the USA, Europe and Japan [br08328.html] > Approval dates by FDA, EMA and PMDA

## Comment
ATC code: H01CB02
Chemical structure group: DG00501
Product (DG00501): D02250<JP> D06495<US>

## Cross-references
CAS: 79517-01-4
PubChem: 47208151
LigandBox: D06495
NIKKAJI: J398.406K
